A KEGG ortholog group

Reactions catalysed
  Hydroxyatrazine + H2O <=> N-Isopropylammelide + Ethylamine (R05559)
  2-Chloro-4-hydroxy-6-amino-1,3,5-triazine + H2O <=> Ammelide + Hydrochloric acid (R06966)

Pathways
  Atrazine degradation (map00791)
  Metabolic pathways (map01100)
  Microbial metabolism in diverse environments (map01120)

Functional classification
  Enzymes > 3. Hydrolases > 3.5  Acting on carbon-nitrogen bonds, other than peptide bonds > 3.5.4  In cyclic amidines > 3.5.4.43  this ortholog

The ortholog described above: hydroxydechloroatrazine ethylaminohydrolase
KEGG ortholog K03382
Symbol: atzB
EC: 3.5.4.43

Cross-references
  GO: 0018763

References
  Boundy-Mills KL et al. The atzB gene of Pseudomonas sp. strain ADP encodes the second enzyme of a novel atrazine degradation pathway. Appl Environ Microbiol 63:916-23 (1997) PMID:9055410
